Comparative Transcriptome Analysis Reveals New Insight of Alfalfa (Medicago sativa L.) Cultivars in Response to Abrupt Freezing Stress
Comparative Transcriptome Analysis Reveals New Insight of Alfalfa (Medicago sativa L.) Cultivars in Response to Abrupt Freezing Stress. Xia Wang, et al. Front Plant Sci. 2022;13:798118. PMC9010130, F9

Hypothetical schematic diagram for the mechanism of tolerance to abrupt freezing stress in alfalfa. Freezing stress induced calcium signal transduction through CaMs, CMLs, CBLs, and CPKs. CPKs directly responded to the signal transduction and active MAPKs were involved in the downstream CBFs/DREB1 expression. CaMs and CBLs interacted with CAMTAs and CIPKs, respectively, and regulated the genes of CBFs/DREB1. CBF1, CBF2, and CBF3 trigged an expression of COR genes, which resulted in an increase in the activities of SOD, POD, CAT, and APX. We hypothesize that the hub gene ABCC3 was involved in the MAPK signal pathway and regulated the related genes of CBFs expression. This may have triggered the COR genes and led to an increase in antioxidant enzymes that counteracted abrupt freezing stress in the alfalfa leaves. The dashed arrows indicate that the mechanism is unclear, and CBF2 reduced the expression of CBF1 and CBF3.
